# Globoside Branched Forssman (t18:0)

SwissLipids class SLM:000758261.
Synonyms: alpha-D-GalNAc-(1->3)-beta-D-GalNAc-(1->3)-(beta-D-Gal-(1->3)-beta-D-GalNAc-(1->4))-alpha-D-Gal-(1->4)-beta-D-Gal-(1->4)-beta-D-Glc-(1<->1')-ceramide(t18:0)
Parent class: Globoside Branched Forssman
Formula: C67H117N4O39R
SMILES: [C@@H]1([C@H](O[C@@H](O[C@@H]2[C@H]([C@@H](O[C@H]3[C@H](O[C@@H](O[C@@H]4[C@H](O[C@@H](OC[C@@H]([C@@H]([C@@H](CCCCCCCCCCCCCC)O)O)NC(=O)*)[C@@H]([C@H]4O)O)CO)[C@@H]([C@H]3O)O)CO)O[C@@H]([C@@H]2O[C@@H]5O[C@@H]([C@H](O)[C@@H]([C@H]5NC(C)=O)O[C@H]6[C@@H]([C@H]([C@@H](O)[C@H](O6)CO)O)O)CO)CO)O)[C@@H]([C@H]1O[C@@H]7[C@@H]([C@H]([C@@H](O)[C@H](O7)CO)O)NC(C)=O)NC(C)=O)CO)O
ChEBI: CHEBI:141191
Lipid structures in the class: 85